D-Xylono-1,4-lactone (cpd01782) in ModelSEED biochemistry

formula C5H8O5, charge 0, mass 148.0; SMILES O=C1O[C@H](CO)[C@H](O)[C@H]1O; InChIKey CUOKHACJLGPRHD-FLRLBIABSA-N

Synonyms: (3R,4R,5R)-3,4-dihydroxy-5-(hydroxymethyl)dihydrofuran-2(3H)-one

KEGG C02753; MetaCyc D-XYLONO-14-LACTONE; ChEBI 16392

Formed in:
- NADP + D-xylofuranose <=> NADPH + H+ + D-Xylono-1,4-lactone (rxn55679)
- NADP + Xylose <=> NADPH + H+ + D-Xylono-1,4-lactone (rxn58872)
Consumed in:
- H2O + D-Xylono-1,4-lactone => H+ + D-Xylonate (rxn01752, EC 3.1.1.68)
- H2O + D-Xylono-1,4-lactone => H+ + D-xylonate (rxn27447, EC 3.1.1.68)